MAPK12
Organism: Homo sapiens
Identifier: P53778
Protein name: Mitogen-activated protein kinase 12

Regulation collected from pathway and interaction resources:
1. MAP2K6 (Dual specificity mitogen-activated protein kinase kinase 6) activates MAPK12 [ACSN, BEL-Large-Corpus, Cui2007, HINT, HPRD, KEGG-MEDICUS, NCI-PID, PhosphoNetworks, PhosphoPoint, PhosphoSite, Reactome, SIGNOR, SignaLink3, Wang, dbPTM, iPTMnet, phosphoELM; PMID 11274345, 12738796, 18855897, 21614932, 12761180, 32707033, 11062067, 11238375, 19230643, 9790884, 11242034, 18988627, 23331499, 18083107, 19413330]
2. MAP2K3 (Dual specificity mitogen-activated protein kinase kinase 3) activates MAPK12 [ACSN, BEL-Large-Corpus, HPRD, KEGG-MEDICUS, NCI-PID, PhosphoNetworks, PhosphoPoint, PhosphoSite, SIGNOR, SignaLink3, Wang, dbPTM, iPTMnet, phosphoELM; PMID 11274345, 12738796, 18855897, 21614932, 11062067, 11238375, 11242034, 23331499, 18083107, 19413330]
3. MAPK12 (Mitogen-activated protein kinase 12) acts on MAPK12 [HINT, HPRD, HPRD-phos, PhosphoSite, iPTMnet, phosphoELM; PMID 10508788, 31794659, 10567720, 19413330]
4. PTPN3 (Tyrosine-protein phosphatase non-receptor type 3) acts on MAPK12 [DEPOD, HINT; PMID 20332238, 25314968, 25728925]
5. SNTB1 (Beta-1-syntrophin) inhibits MAPK12 [HINT, HPRD, SIGNOR; PMID 10212242, 30126976, 29681515]
6. DUSP1 (Dual specificity protein phosphatase 1) inhibits MAPK12 [ACSN, Cui2007, HPRD, Wang; PMID 11359773, 11062068]
7. MAP2K4 (Dual specificity mitogen-activated protein kinase kinase 4) activates MAPK12 [HPRD, HPRD-phos, KEGG-MEDICUS, PhosphoNetworks, PhosphoPoint, PhosphoSite, Wang, iPTMnet, phosphoELM; PMID 11062067, 19413330]
8. PKN1 (Serine/threonine-protein kinase N1) acts on MAPK12 [HPRD, PhosphoPoint, SPIKE; PMID 12761180, 17145710]
9. DUSP10 (Dual specificity protein phosphatase 10) inhibits MAPK12 [ACSN, Cui2007, Wang; PMID 11359773]
10. DUSP16 (Dual specificity protein phosphatase 16) inhibits MAPK12 [ACSN, Wang; PMID 11359773]
11. DUSP6 (Dual specificity protein phosphatase 6) inhibits MAPK12 [ACSN, Wang; PMID 11359773]
12. EEF2K (Eukaryotic elongation factor 2 kinase) acts on MAPK12 [HPRD, PhosphoPoint, SIGNOR; PMID 12171600]
13. MAPKAPK5 (MAP kinase-activated protein kinase 5) activates MAPK12 [HPRD, InnateDB, PhosphoPoint, Wang; PMID 9628874]
14. PPM1D (Protein phosphatase 1D) inhibits MAPK12 [SIGNOR; PMID 15870257]
15. SNTA1 (Alpha-1-syntrophin) acts on MAPK12 [DOMINO, HPRD, Lit-BM-17, PDZBase, SPIKE; PMID 10212242]
16. Signalling regulators without a cited paper, each activates MAPK12: BTK, CDC42, CDK5, CDKL5, CYBA, CYBB, DYRK4, EGF, FGFR4, JAK2, LCK, MAP4K2, MAPK8, NCF1, NCF2, NCF4, NOX1, NOX3, PAK1, PAK4, PDPK1, PGR, PRKAA1, PTK2, PTK2B, SYK, ZAP70 [Wang]; MAP2K1, MAP2K2 [KEGG-MEDICUS]; MAP2K7 [KEGG-MEDICUS, Wang]
17. Signalling regulators without a cited paper, each inhibits MAPK12: DUSP14, DUSP2, DUSP3, DUSP4, DUSP5, DUSP7, DUSP8, DUSP9, PTPN5, PTPN7, PTPRR [Wang]
18. Small molecules without a cited paper, each acts on MAPK12: 216239 [CancerDrugsDB]
19. Phosphorylation at Ser3 by MAPK12 [HPRD, KEA, PhosphoSite, phosphoELM; PMID 10567720, 19413330]
20. Dephosphorylation at Thr183 by PPM1D [SIGNOR; PMID 15870257]
21. Phosphorylation at Thr183 by MAP2K6 [BEL-Large-Corpus, HPRD, KEA, NCI-PID, PhosphoNetworks, PhosphoSite, Reactome, SIGNOR, phosphoELM; PMID 11062067, 11238375, 19230643, 9790884]; MAP2K3 [BEL-Large-Corpus, HPRD, KEA, NCI-PID, PhosphoNetworks, PhosphoSite, phosphoELM; PMID 11062067, 11238375]; PPM1D [SIGNOR; PMID 15870257]
22. Phosphorylation at Tyr185 by MAP2K6 [HPRD, KEA, NCI-PID, PhosphoNetworks, PhosphoSite, Reactome, SIGNOR, dbPTM, phosphoELM; PMID 11062067, 11238375, 19230643, 9790884, 18083107, 19413330]; MAP2K3 [BEL-Large-Corpus, HPRD, KEA, NCI-PID, PhosphoNetworks, PhosphoSite, dbPTM, phosphoELM; PMID 11062067, 11238375, 18083107, 19413330]; MAP2K4 [HPRD, KEA, PhosphoNetworks, PhosphoSite, phosphoELM; PMID 11062067, 19413330]
23. Binding partners, no direction known: SCRIB [HINT, IntAct, Lit-BM-17; PMID 24550280, 30126976]; SCRIB [HINT, IntAct, Lit-BM-17; PMID 24550280, 30126976]

Intercellular roles and location: intracellular, receptor
NetPath pathways: Kit Receptor; Thymic stromal lymphopoietin (TSLP)
SignaLink pathways: Receptor tyrosine kinase; Toll-like receptor